urate radical (Homo sapiens): relations recorded in Recon X
These relations were computed from reaction records, so a cited paper may support only one of the underlying steps.

urate radical is produced from 7,9-dihydro-1H-purine-2,6,8(3H)-trione [PMID 8325534]; monodehydro-L-ascorbate(1-) [PMID 8325534].
urate radical is used to produce 7,9-dihydro-1H-purine-2,6,8(3H)-trione [PMID 8325534]; monodehydro-L-ascorbate(1-) [PMID 8325534].
urate radical reacts with L-ascorbate [PMID 8325534].